Candidate Homo sapiens genes, from OCR of the figure and alias matching: CASP9, CASP3, ENDOG, XIAP, DIABLO, BAD, BAX

Caption: Apoptotic pathway in cardiac myocytes. In the extrinsic pathway, death receptor activation by a death ligand induces death-inducing signaling complex (DISC) formation and casp 8 activation, which in turn activates casp 3. This pathway can also activate the intrinsic pathway by the proteolysis of BID to t-BID by casp 8 and interaction of t-BID with BAX in the mitochondria. Pro-apoptotic BAX/BAK induces cyto c, Smac/DIABLO, AIF, and Endo G release from the mitochondria. Cyto c with Apaf1 and casp 9 form the apoptosome with activation of casp 9. Casp activity is regulated by the endogenous casp inhibitor XIAP. Cardiac myocytes are naturally resistant to apoptosis due to their low-level expression of Apaf1 and casps and high levels of XIAP
Paper: Cardiomyocyte death: mechanisms and translational implications. M Chiong, et al. Cell Death Dis. 2011 Dec;2(12):e244. PMC3252742, F4
Pathway figure: Apoptotic pathway in cardiac myocytes
